Pre-B cell leukemia (PBX3) is a target and a regulator of multiple signaling pathways
PBX3 in Cancer. Richard Morgan, et al. Cancers (Basel). 2020 Feb;12(2):431. PMC7072649, F1

Pre-B cell leukemia (PBX3) is a target and a regulator of multiple signaling pathways. These include the MEK/ERK pathway, and notably tyrosine kinase receptor Flt3. Activation of this pathway represents a positive feedback loop in which increased expression of the Myc transcription factor activates LIN28 expression, which in turn inhibits biogenesis of miR-let-7b, an miR that blocks PBX3 expression post-transcriptionally. PBX3 also increases signaling through the AKT pathway by activating expression of the AKT activator protein, TRIP2. In addition, PBX3 expression increases in response to the signaling through the canonical WNT pathway via the activation of the Snail transcription factor. Activation of PBX3 through these pathways increases epithelial-to-mesenchymal transition (EMT) and hence invasion and metastasis (in part through increasing MMP9, IL6, and HMGA-2 expression) as well as cell survival and proliferation, and can also confer a TIC phenotype through upregulation of the SOX2 and SALL2 transcription factors and voltage-gated calcium channel α2δ1. Dashed lines represent indirect pathways involving multiple steps and additional components.

Automatic matches of the figure's words to Homo sapiens gene names (unchecked): FLT3, MMP9, PTEN, APC, TRIB2, IL6, MYC, HMGA2, SOX2, PBX3, SALL2
